HOXC11 (homeobox C11)
Homo sapiens, TRRUST v2

Content: regulatory links found by sentence-based text mining and checked by hand

Targets, direction not stated (2):
- LCT (lactase): PMID 9582375
- S100B (S100 calcium binding protein B): PMID 20145129
